ELOVL1 (Homo sapiens): relations recorded in Recon X
The pairs below are inferred automatically from reactions and complexes. Any citations are for those, not for the pair itself.

ELOVL1 catalyses a step that follows the step catalysed by ACSL1 [PMID 9784915, 10479480, 10970790]; ACSL3 [PMID 9784915, 10479480, 10970790, 11889465, 12371743, 12525535 and 2 more]; ACSL4 [PMID 9784915, 10479480, 10970790, 11889465, 12371743, 12525535 and 2 more]; ACSL5 [PMID 9784915, 10479480, 10970790]; CFAP410 [PMID 1735445, 1988962, 2355017, 6361812, 7892212, 10970790]; IDH1 [PMID 1735445, 1988962, 2355017, 6361812, 7892212, 10970790]; IDH2 [PMID 1735445, 1988962, 2355017, 6361812, 7892212, 10970790]; MARK1 [PMID 1735445, 1988962, 2355017, 6361812, 7892212, 10970790]; NME1 [PMID 1735445, 1988962, 2355017, 6361812, 7892212, 10970790]; NME1-NME2 [PMID 1735445, 1988962, 2355017, 6361812, 7892212, 10970790]; NME2 [PMID 1735445, 1988962, 2355017, 6361812, 7892212, 10970790]; NME3 [PMID 1735445, 1988962, 2355017, 6361812, 7892212, 10970790]; NME4 [PMID 1735445, 1988962, 2355017, 6361812, 7892212, 10970790]; NME5 [PMID 1735445, 1988962, 2355017, 6361812, 7892212, 10970790]; NME6 [PMID 1735445, 1988962, 2355017, 6361812, 7892212, 10970790]; NME7 [PMID 1735445, 1988962, 2355017, 6361812, 7892212, 10970790]; PFKL [PMID 1735445, 1988962, 2355017, 6361812, 7892212, 10970790]; PFKM [PMID 1735445, 1988962, 2355017, 6361812, 7892212, 10970790]; PFKP [PMID 1735445, 1988962, 2355017, 6361812, 7892212, 10970790]; PKLR [PMID 1735445, 1988962, 2355017, 6361812, 7892212, 10970790]; PKM [PMID 1735445, 1988962, 2355017, 6361812, 7892212, 10970790]; SLC27A2 [PMID 9784915, 10479480, 10970790].
ELOVL1 catalyses a step that precedes the step catalysed by ACAA1 [PMID 6766863, 8584017, 10970790, 11330072, 23689133]; ACAA2 [PMID 8584017, 10970790, 18371312, 23689133]; ACAT1 [PMID 5725512, 8584017, 10970790, 17371050, 23689133]; ACAT2 [PMID 8584017, 10970790, 15733928, 23689133]; ACSL1 [PMID 7061494, 8609415, 9732298, 9784915, 10479480, 10548543 and 14 more]; ACSL3 [PMID 9784915, 10479480, 10548543, 10970790, 11889465, 12371743 and 9 more]; ACSL4 [PMID 9784915, 10479480, 10970790, 11889465, 12371743, 12525535 and 5 more]; ACSL5 [PMID 9784915, 10479480, 10548543, 10970790, 12371743, 15060085 and 5 more]; CFAP410 [PMID 1735445, 1988962, 2355017, 6361812, 7892212, 10970790]; CRAT [PMID 3759988, 10970790, 11257506]; HADHB [PMID 7639525, 8584017, 10970790, 23689133]; IDH1 [PMID 1735445, 1988962, 2355017, 6361812, 7892212, 10970790]; IDH2 [PMID 1735445, 1988962, 2355017, 6361812, 7892212, 10970790]; MARK1 [PMID 1735445, 1988962, 2355017, 6361812, 7892212, 10970790]; MYO5B [PMID 8584017, 10970790]; NME1 [PMID 1735445, 1988962, 2355017, 6361812, 7892212, 10970790]; NME1-NME2 [PMID 1735445, 1988962, 2355017, 6361812, 7892212, 10970790]; NME2 [PMID 1735445, 1988962, 2355017, 6361812, 7892212, 10970790]; NME3 [PMID 1735445, 1988962, 2355017, 6361812, 7892212, 10970790]; NME4 [PMID 1735445, 1988962, 2355017, 6361812, 7892212, 10970790]; NME5 [PMID 1735445, 1988962, 2355017, 6361812, 7892212, 10970790]; NME6 [PMID 1735445, 1988962, 2355017, 6361812, 7892212, 10970790]; NME7 [PMID 1735445, 1988962, 2355017, 6361812, 7892212, 10970790]; PFKL [PMID 1735445, 1988962, 2355017, 6361812, 7892212, 10970790]; PFKM [PMID 1735445, 1988962, 2355017, 6361812, 7892212, 10970790].
ELOVL1 catalyses a step that precedes the step catalysed by PFKP [PMID 1735445, 1988962, 2355017, 6361812, 7892212, 10970790]; PKLR [PMID 1735445, 1988962, 2355017, 6361812, 7892212, 10970790]; PKM [PMID 1735445, 1988962, 2355017, 6361812, 7892212, 10970790]; PPCDC [PMID 438652, 6173037, 10749848, 10884298, 10970790, 15026425]; SLC27A2 [PMID 9784915, 10198260, 10479480, 10749848, 10970790, 11980911 and 7 more]; SLC27A5 [PMID 6639941, 10479480, 10749848, 10970790, 11980911, 12371743 and 4 more].
ELOVL1 controls consumption of (6Z,9Z,12Z,15Z)-octadecatetraenoyl-CoA [PMID 10899997, 10970790, 12716664, 14636670]; (7Z,10Z,13Z,16Z,19Z)-docosapentaenoyl-CoA [PMID 10970790]; 3(S)-hydroxy-all-cis-8,11,14,17-eicosatetraenoyl-CoA [PMID 10970790]; 3-hydroxyoctadecanoyl-CoA [PMID 10479480]; 3-oxooctadecanoyl-CoA [PMID 10479480]; all-cis-icosa-8,11,14-trienoyl-CoA [PMID 10970790]; arachidonoyl-CoA(4-) [PMID 10970790, 12371743, 20937905]; gamma-linolenoyl-CoA(4-) [PMID 10970790]; malonyl-CoA(5-) [PMID 8609415, 9732298, 10899997, 10970790, 12371743, 12716664 and 6 more]; palmitoleoyl-CoA(4-) [PMID 10970790].
ELOVL1 controls production of (7Z,10Z,13Z,16Z,19Z)-docosapentaenoyl-CoA [PMID 10970790]; 3(S)-hydroxy-all-cis-8,11,14,17-eicosatetraenoyl-CoA [PMID 10970790]; 3-hydroxyoctadecanoyl-CoA [PMID 10479480]; 3-oxooctadecanoyl-CoA [PMID 10479480]; all-cis-icosa-8,11,14-trienoyl-CoA [PMID 8609415, 9732298, 10970790, 17168669]; coenzyme A(4-) [PMID 8609415, 9732298, 10899997, 10970790, 12371743, 12716664 and 6 more].